NCAPD2: pathway-derived functional interactions
Reactome functional interaction network. Organism: Homo sapiens.

NCAPD2 is acted on by [activation] AURKB.
NCAPD2 is acted on by [catalysis] CCNB1, CCNB2, CDK1, CSNK2A1, CSNK2A2, CSNK2B.
NCAPD2 is functionally linked, without direction, to [same complex] NCAPG, NCAPH, SMC2, SMC4.